Regulon: chbR regulon
Organism: Escherichia coli K-12 MG1655
Source: CoryneRegNet 7
Regulator gene: b1735, DNA binding transcriptional dual regulator ChbR

Targets (6):
Operon starting at b1738
  - chbB (b1738), N,N'-diacetylchitobiose-specific PTS enzyme IIB component: site AATAGTATTTCTTTGACCT and AATTGTTTCTCCTTGACCT, experimental (RegulonDB)
  - chbR (b1735), DNA binding transcriptional dual regulator ChbR: experimental (RegulonDB)
  - chbA (b1736), N,N'-diacetylchitobiose-specific PTS enzyme IIA component: experimental (RegulonDB)
  - chbG (b1733), chitooligosaccharide monodeacetylase ChbG: experimental (RegulonDB)
  - chbF (b1734), monoacetylchitobiose-6-phosphate hydrolase: experimental (RegulonDB)
  - chbC (b1737), N,N'-diacetylchitobiose-specific PTS enzyme IIC component: experimental (RegulonDB)
